Pathway: (R)-pantothenate biosynthesis
Organism: Streptococcus pyogenes serotype M3 (strain ATCC BAA-595 / MGAS315)

Class: Cofactor biosynthesis

Sub-pathway: (R)-pantoate from 3-methyl-2-oxobutanoate
Step 2 of 2: 2-dehydropantoate 2-reductase, gene apbA (SpyM3_0577), UniProt P0DC92, EC 1.1.1.169
  (R)-pantoate + NADP(+) = 2-dehydropantoate + NADPH + H(+) [RHEA:16233]
  Location: Cytoplasm
  Function: Catalyzes the NADPH-dependent reduction of ketopantoate into pantoic acid.
  Evidence for the pathway: by similarity
